Caption: Overview of pathways to trans-humulyl cation-derived sesquiterpenoids in S. hirsutum. The mevalonate (MVA) pathway converts acetyl-CoA from the central metabolism to the universal 5-carbon isoprenoid precursors isopentenyl-pyrophosphate (IPP) and dimethylallyl pyrophosphate (DMAPP). Condensation of DMAPP and IPP (dotted line) followed by a second condensation reaction (solid line) with IPP yields the 15-carbon sesquiterpenoid precursor farnesyl pyrophosphate (FPP). 1,11-Cyclization of FPP by sesquiterpene synthases (STSs) yields a trans-humulyl cation intermediate that is further cyclized into different sesquiterpene scaffolds depending on the STS. Three Δ6-protoilludene synthases have been characterized previously (), while STSs responsible for hirsutene and sterpurene synthesis remain to be identified. Major volatile sesquiterpenes, hirsutene and Δ6-protoilludene, produced by S. hirsutum, are boxed. Additional biosynthetic steps lead to bioactive hirsutenoids, such as the two examples shown (Fig. S1 shows possible cyclization pathways to hirsutene). ACAT, acetoacetyl-CoA transferase; HMGS, 3-hydroxy-3-methylglutaryl-CoA synthase; HMGR, 3-hydroxy-3-methylglutaryl-CoA reductase; MK, mevalonate kinase; PMK, phosphomevalonate kinase; MDD, diphosphomevalonate decarboxylase; IDI, IPP isomerase; FPS, FPP synthase.
Paper: Sesquiterpene Synthase–3-Hydroxy-3-Methylglutaryl Coenzyme A Synthase Fusion Protein Responsible for Hirsutene Biosynthesis in Stereum hirsutum. Christopher M. Flynn, et al. Appl Environ Microbiol. 2018 Jun 1;84(11):e00036-18. PMC5960965, F1
Pathway figure: Overview of pathways to trans-humulyl cation-derived sesquiterpenoids in S
